References for The Interferon/Interleukin Receptor (IIR) Family (TC 8.A.132)

Bogdanov, V.Y., V. Balasubramanian, J. Hathcock, O. Vele, M. Lieb, and Y. Nemerson. (2003). Alternatively spliced human tissue factor: a circulating, soluble, thrombogenic protein. Nat. Med. 9: 458-462.
Cai, K., X. Zhang, and X.C. Bai. (2022). Cryo-electron Microscopic Analysis of Single-Pass Transmembrane Receptors. Chem Rev. [Epub: Ahead of Print]
Secombes, C.J. and J. Zou. (2017). Evolution of Interferons and Interferon Receptors. Front Immunol 8: 209.
Walker, C.S., M.M. Francis, P.J. Brockie, D.M. Madsen, Y. Zheng, and A.V. Maricq. (2006). Conserved SOL-1 proteins regulate ionotropic glutamate receptor desensitization. Proc. Natl. Acad. Sci. USA 103: 10787-10792.
Zanin, N., C. Viaris de Lesegno, C. Lamaze, and C.M. Blouin. (2020). Interferon Receptor Trafficking and Signaling: Journey to the Cross Roads. Front Immunol 11: 615603.
Zheng, Y., J.E. Mellem, P.J. Brockie, D.M. Madsen, and A.V. Maricq. (2004). SOL-1 is a CUB-domain protein required for GLR-1 glutamate receptor function in C. elegans. Nature 427: 451-457.